Curated chemical-gene interactions, Comparative Toxicogenomics Database
Organism: organism not stated

The compound results in increased susceptibility to protein:
- LIF (PMID 22366233)

Interactions in context:
- the compound promotes the reaction [LIF protein results in increased expression of CCL2] (PMID 22366233)
- the compound promotes the reaction [LIF protein results in increased phosphorylation of and results in increased activity of STAT3 protein] (PMID 22366233)

Compound: Selenic Acid (MeSH D064586)
